Signed pathway graph from Reactome. Organism: Homo sapiens.

- PACAP:PACAP type 1 receptor is a complex of ADCYAP1, Intracellular Trk receptor, ADCYAP1R1
- Adenosine:Adenosine A2a receptor is a complex of Intracellular Trk receptor, adenosine, ADORA2A
- Intracellular Phosphorylated Trk receptor is released or formed from adenosine, ADORA2A, ADCYAP1, Intracellular Trk receptor, ADCYAP1R1

Genes (3): ADCYAP1, ADCYAP1R1, ADORA2A

Pathway: NGF-independant TRKA activation